MNXR118815: ginsenosidase type IV

Reaction: 2 D-glucose + (20S)-protopanaxatriol = ginsenoside Rf + 2 H2O
Mass and charge balanced.
EC numbers: 3.2.1.194 (ginsenosidase type IV)

The same reaction in each source database:
- MetaCyc RXN-14629: ginsenoside Rf + 2 H2O => protopanaxatriol + 2 D-glucopyranose
- ModelSEED rxn42748: 2 H2O + Ginsenoside Rf = 2 D-Glucose + Protopanaxatriol
